(R)-pantothenate biosynthesis in Salmonella gallinarum (strain 287/91 / NCTC 13346)

Class: Cofactor biosynthesis

Sub-pathway: (R)-pantoate from 3-methyl-2-oxobutanoate
Step 1 of 2: 3-methyl-2-oxobutanoate hydroxymethyltransferase, gene panB (SG0186), UniProt B5RHC1, EC 2.1.2.11
  (6R)-5,10-methylene-5,6,7,8-tetrahydrofolate + 3-methyl-2-oxobutanoate + H2O = 2-dehydropantoate + (6S)-5,6,7,8-tetrahydrofolate [RHEA:11824]
  Cofactors: Mg(2+)
  Location: Cytoplasm
  Function: Catalyzes the reversible reaction in which hydroxymethyl group from 5,10-methylenetetrahydrofolate is transferred onto alpha-ketoisovalerate to form ketopantoate.
  Evidence for the pathway: by sequence model

Sub-pathway: beta-alanine from L-aspartate
Step 1 of 1: Aspartate 1-decarboxylase, gene panD (SG0184), UniProt B5RHB9, EC 4.1.1.11
  L-aspartate + H(+) = beta-alanine + CO2 [RHEA:19497]
  Cofactors: pyruvate
  Location: Cytoplasm
  Evidence for the pathway: by sequence model

Sub-pathway: (R)-pantothenate from (R)-pantoate and beta-alanine
Step 1 of 1: Pantothenate synthetase, gene panC (SG0185), UniProt B5RHC0, EC 6.3.2.1
  (R)-pantoate + beta-alanine + ATP = (R)-pantothenate + AMP + diphosphate + H(+) [RHEA:10912]
  Location: Cytoplasm
  Function: Catalyzes the condensation of pantoate with beta-alanine in an ATP-dependent reaction via a pantoyl-adenylate intermediate.
  Evidence for the pathway: by sequence model
